hexabromocyclododecane
Tigriopus japonicus, Comparative Toxicogenomics Database, MeSH C089796

Hexabromocyclododecane results in increased expression of mRNA:
- CASP3, CAT, OGG1, TP53 (PMID 27718427)
